Candidate Homo sapiens genes, from OCR of the figure and alias matching: IL22, ACIN1, PSMB6, YY1, DLL1, IL10RB, IL22RA1, JAK1, JAK2, JAK3, TYK2, STAT3

Caption: Role of IL-22 in pancreatic ductal adenocarcinoma: IL-22 mediated ductal adenocarcinomas of the pancreas expresses elevated levels of IL-22 and IL-22R1. Dysregulated and persistently elevated levels of IL-22 stimulates the production and release of various tumor enhancing factors through activation of JAK/STAT3 pathway. It results in apoptosis dysregulation, angiogenesis and metastasis that lead to advancement of cancer.
Paper: A Double Edged Sword Role of Interleukin-22 in Wound Healing and Tissue Regeneration. Tanzeela Arshad, et al. Front Immunol. 2020;11:2148. PMC7527413, F4
Pathway figure: Role of IL-22 in pancreatic ductal adenocarcinoma: IL-22 mediated ductal adenocarcinomas of the pancreas expresses elevated levels of IL-22 and IL-22R1
